RAB23 (Homo sapiens): relations recorded in Comparative Toxicogenomics Database

RAB23 is affected by 2-methylcholine [PMID 21179406]; 3,3',5-triiodo-L-thyronine [PMID 23397585]; 5-aza-2'-deoxycytidine [PMID 23300844]; Bisphenol B [PMID 34186270]; CH-223191 [PMID 28655636]; Copper [PMID 20971185]; FR900359 [PMID 37730182]; Manganese [PMID 17175027]; Salinomycin [PMID 19682730]; aflatoxin B1 [PMID 22100608, 27153756]; aflatoxin M1 [PMID 30928695]; all-trans-retinoic acid [PMID 33167477]; bisphenol F [PMID 34186270]; calcitriol [PMID 21592394, 26485663]; carbamazepine [PMID 25979313]; cisplatin [PMID 23300844, 27392435, 27594783]; cyclosporin A [PMID 25562108]; dicrotophos [PMID 28302478]; doxorubicin [PMID 29803840]; entinostat [PMID 27188386]; ethyl methanesulfonate [PMID 23649840]; formaldehyde [PMID 23649840]; iron dichloride [PMID 35984750]; lithium chloride [PMID 15711924]; manganese(II) chloride [PMID 17175027].
RAB23 is affected by methyl methanesulfonate [PMID 23649840]; methylmercury chloride [PMID 20375079, 28001369]; paracetamol [PMID 29067470]; quercetin [PMID 21632981]; sunitinib [PMID 31533062]; testosterone [PMID 21592394]; valproic acid [PMID 19101580, 29154799]; zoledronic acid [PMID 20977926].